# Mesalazine Drug Metabolism Action Pathway (PW144373)

Organism: Homo sapiens
Category: Drug Action

## Compounds and other labels in the diagram
Mesalazine